EC 6.1.1.22: asparagine-tRNA ligase (BRENDA) (part 2 of 2)
Reaction: ATP + L-asparagine + tRNAAsn = AMP + diphosphate + L-asparaginyl-tRNAAsn

Localisation:
- cytoplasm; Bos taurus, Homo sapiens, Mus musculus, Brugia malayi [Walker 1983, Ramirez 2006, Park 2009, Crepin 2011]
- cytosol; Brugia malayi, Plasmodium falciparum [Kron 2003, Filisetti 2013]
- mitochondrion; Bos taurus, Homo sapiens [Walker 1983, Vanlander 2015, Simon 2015]

Source tissue:
- brain; Homo sapiens [Simon 2015]
- ear; Homo sapiens [Simon 2015]
- HEK-293T cell; Homo sapiens [Ramirez 2006, Simon 2015]
- hypodermis (female and male adult worms); Brugia malayi [Kron 2003]
- inner ear; Homo sapiens [Simon 2015]
- larva (intrauterine); Brugia malayi [Kron 2003]
- leukocyte (primary); Homo sapiens [Ramirez 2006]
- liver; Bos taurus, Oryctolagus cuniculus [Walker 1983, Davies 1975]
- lymphoblast; Homo sapiens [Vanlander 2015]
- osteoblast; Mus musculus [Park 2009]
- ovary; Cricetulus griseus [Andrulis 1978]
- seed; Vigna radiata var. radiata, Vicia faba, Vicia sativa [Lea 1973]
- skeletal muscle; Homo sapiens [Vanlander 2015]
- T-lymphocyte; Homo sapiens [Ramirez 2006]

Variants:
- downregulation of NARS by siRNA in MC3T3-E1 and primary mouse calvarial cells; Mus musculus [Park 2009]
- homozygous missense mutation c.822G>C affects the 3 splice site of exon 7, leading to skipping of the whole exon 7 and a part of exon 8 in the NARS2 mRNA. Upon expression in fibroblasts a specific decrease in the amount of charged mt-tRNAAsn is found. Mutation was found in in two siblings born to consanguineous parents, one presenting with mild intellectual disability and epilepsy in childhood, whereas the other had severe myopathy; Homo sapiens [Vanlander 2015]
- the recombinant human enzyme does not induce leukocyte chemotaxis of HEK-293T cells transfected with G-protein-coupled receptors CXCR1 or CXCR2, overview; Homo sapiens [Ramirez 2006]
- treatment of HEK-293T cells expressing CXCR2 with the filarial AsnRS, recombinantly expressed in Escherichia coli, parasite AsnRS is chemotactic for human neutrophils and eosinophils, blocks CXCL1-induced calcium flux, and induces mitogen-activated protein kinase, overview; Brugia malayi [Ramirez 2006]
- L65A (the mutant strain lys65a produces an enzyme with greater temperature lability in vitro, a higher temperature-independent Km for Asn, and a lower temperature-dependent catalytic capacity than the enzyme from the wild-type strain); Cricetulus griseus [Andrulis 1978]
- N381S (mutation decreases NARS2 protein levels in patient fibroblasts and also disrupts dimerization of NARS2); Homo sapiens [Simon 2015]
- P231L (temperature-sensitive mutant HO202, P231L replacement leads to a change in aminoacylation activity. 50fold increased Km for Asn compared to the wild-type, and 8fold increase for ATP in ATP-diphosphate exchange. Significantly increased Km-values for Asn and ATP in aminoacylation. Pro-231 does not seem to be implicated directly in substrate binding. Instead it seems to have a structural role on the positioning of the loop formed by the motif 2); Escherichia coli [Madern 1992]
- Q274H (the mutation leads to defective oxidative phosphorylation activity involving complex I and IV); Homo sapiens [Vanlander 2015]
- R83A (site-directed mutagenesis, active site amino acid binding mutant, structure analysis in comparison to the wild-type enzyme); Pyrococcus horikoshii [Iwasaki 2006]
- V213F (mutation is the underlying cause of nonsyndromic hearing loss, mutation has no effect on oligomerization); Homo sapiens [Simon 2015]
- V213F (the mutation causes nonsyndromic hearing loss); Homo sapiens [Simon 2015]
- Y323*/N381S (mutation results in mitochondrial respiratory chain deficiency and Leigh syndrome, a neurodegenerative disease characterized by symmetric, bilateral lesions in the basal ganglia, thalamus, and brain stem); Homo sapiens [Simon 2015]
- Y323DEL/N381S (the mutations result in mitochondrial respiratory chain deficiency and Leigh syndrome which is a neurodegenerative disease characterized by symmetric, bilateral lesions in the basal ganglia, thalamus, and brain stem); Homo sapiens [Simon 2015]
- Y426F (wild-type and mutant enzymes Y426F and Y426S. Y426S replacement leads to a 15fold increase in Km for ATP, while all the other kinetic parameters remain unchanged. Y426F replacement does not affect the kinetic behaviour of the enzyme); Escherichia coli [Anselme 1991]
- Y426S (wild-type and mutant enzymes Y426F and Y426S. Y426S replacement leads to a 15fold increase in Km for ATP, while all the other kinetic parameters remain unchanged. Y426F replacement does not affect the kinetic behaviour of the enzyme); Escherichia coli [Anselme 1991]

Subunits:
- X-ray crystallography and NMR structure determination and analysis of full-length and catalytically active N-terminally truncated enzyme, DELTAAsnRSBm monomer, comprising residues 112-548, overview; Brugia malayi [Crepin 2011]
- a class II aminoacyl-tRNA synthetase; Brugia malayi [Kron 2003]
- x * 50000, SDS-PAGE; Homo sapiens [Vanlander 2015]
- x * 50875, calculation from nucleotide sequence, x * 50000, SDS-PAGE; Thermus thermophilus [Seignovert 1996]
- x * 63000, His6-tagged enzyme, SDS-PAGE; Brugia malayi [D 2016]
- x * 65000, SDS-PAGE; Mus musculus [Park 2009]
- dimer; Brugia malayi [Kron 2008]
- dimer (2 * 51000, sedimentation equilibrium measurement under denaturing conditions); Geobacillus stearothermophilus [Samuelsson 1978]
- dimer (class II synthetase, crystal structure determination); Thermus thermophilus [Berthet-Colominas 1998]
- dimer (coimmunoprecipitation studies of wild-type and mutant); Homo sapiens [Simon 2015]
- dimer (structure analysis using crystal structure); Homo sapiens [Sukuru 2006]
- dimer (structure analysis using crystal structure, modeling the conformational flexibility of Brugia AsnRS, overview); Brugia malayi [Sukuru 2006]
- homodimer (2 * 127000, calculated from amino acid sequence); Plasmodium falciparum [Filisetti 2013]
- homodimer (2 * 61000, His6-tagged enzyme, SDS-PAGE); Fasciola gigantica [Vijayakumar 2018]
- homodimer (x-ray crystallography); Pyrococcus abyssi [Blaise 2011]

Molecular weight:
- MW 35000 component with transfer activity and a MW 80000-90000 component that requires the addition of an activator for transfer activity, gel filtration; Oryctolagus cuniculus [Davies 1975]
- existence of high molecular weight aminoacyl-tRNA synthetase complexes within the mitochondria and the cytoplasm; Bos taurus [Walker 1983]
- high similarity with other bacterial asparaginyl-tRNA synthetase sequences (30-55% identity); Thermus thermophilus [Seignovert 1996]
- 120000 Da (calculation from gel filtration and sedimentation velocity); Geobacillus stearothermophilus [Samuelsson 1978]
- 127000 Da (2 * 127000, calculated from amino acid sequence); Plasmodium falciparum [Filisetti 2013]
- 127000 Da (sedimentation equilibrium measurement); Geobacillus stearothermophilus [Samuelsson 1978]
- 132000 Da (gel filtration); Fasciola gigantica [Vijayakumar 2018]
- 152000 Da (wild-type and mutant enzyme, sucrose density gradient centrifugation); Cricetulus griseus [Andrulis 1978]
- 155000 Da (gel filtration); Cricetulus griseus [Andrulis 1978]
- 175000 Da (cytoplasmic enzyme, dissociated activity arises from high molecular weight aminoacyl-tRNA synthetase complex, gel filtration); Bos taurus [Walker 1983]
- 189000 Da (mitochondrial enzyme, dissociated activity arises from high molecular weight aminoacyl-tRNA synthetase complex, gel filtration); Bos taurus [Walker 1983]
- 295000 Da (dynamic light scattering); Plasmodium falciparum [Filisetti 2013]
- 50000 Da (x * 50875, calculation from nucleotide sequence, x * 50000, SDS-PAGE); Thermus thermophilus [Seignovert 1996]
- 50875 Da (x * 50875, calculation from nucleotide sequence, x * 50000, SDS-PAGE); Thermus thermophilus [Seignovert 1996]
- 51000 Da (2 * 51000, sedimentation equilibrium measurement under denaturing conditions); Geobacillus stearothermophilus [Samuelsson 1978]
- 65000 Da (x * 65000, SDS-PAGE); Mus musculus [Park 2009]

pH optimum:
- 7.5 (assay at); Pyrococcus horikoshii [Iwasaki 2006]
- 7.8 (ATP-diphosphate exchange, tRNA esterification, Tris-chloride or Tris-acetate buffer); Vigna radiata var. radiata [Lea 1973]

pH range:
- 6-8 (25 C, the aminoacylation rate increases as the pH is raised from 6.0 to 8.0); Geobacillus stearothermophilus [Samuelsson 1978]

Temperature optimum:
- 37 °C (wild-type); Cricetulus griseus [Andrulis 1978]
- 60 °C (assay at); Pyrococcus horikoshii [Iwasaki 2006]

Temperature range:
- mutant enzyme P231L has reduced activity at 30°C compared with the wild-type; Escherichia coli [Madern 1992]
- mutant enzyme has no activity at 42°C and very weak activity at 30°C; Escherichia coli [Yamamoto 1977]
- temperature-induced conformation change of the enzymes affecting primarily the binding sites for ATP and amino acid; Geobacillus stearothermophilus [Samuelsson 1978]

pI:
- 5.8 (isoelectric focusing); Mus musculus [Park 2009]

Thermal stability:
- ATP and Mg2+ stabilize against thermal inactivation; Cricetulus griseus [Andrulis 1978]
- 37 °C (wild-type enzyme is stable, mutant enzyme is irreversibly inactivated, half-life: 4.8 min); Cricetulus griseus [Andrulis 1978]
- 42 °C (very unstable at); Escherichia coli [Yamamoto 1977]
- 50 °C (50% loss of activity after 5 min (without addition of stabilizer), after 14 min (with addition of 0.004 mM ATP), after 27 min (with addition of 0.05 mM Asn and ATP)); Vigna radiata var. radiata [Lea 1973]
- 60 °C (3 min, stable, in presence of all substrates except amino acid); Geobacillus stearothermophilus [Samuelsson 1978]
- 70 °C (0.5 min, stable, in presence of all substrates except amino acid); Geobacillus stearothermophilus [Samuelsson 1978]
- 85 °C (21 h, retains 50% of its activity); Thermus thermophilus [Seignovert 1996]
- 90 °C (1 h, retains 50% of its activity); Thermus thermophilus [Seignovert 1996]

Stability:
- ATP and Mg2+ stabilize against thermal inactivation; Cricetulus griseus [Andrulis 1978]

Storage:
- -20°C, 40% w/v glycerol, 2 months with less than 10% loss of activity; Vigna radiata var. radiata [Lea 1973]
- 4°C, 15% w/v glycerol, 48 h, stable; Vigna radiata var. radiata [Lea 1973]

Crystal structure:
- AsnRS complexed with asparaginyl-adenylate Asn-AMP, or free AsnRS and AsnRS complexed with an Asn-AMP analog Asn-SA, sitting-drop vapor diffusion method at 20°C, 0.001 ml protein solution is mixed with an equal volume of reservoir solution containing 25 mM sodium cacodylate buffer, pH 6.5, 50 mM sodium acetate trihydrate, and 7.5% w/v PEG 8000, equilibration against 0.5 ml reservoir solution, for ligand complex formation the crystals are soaked in a reservoir solution, containing 1.5 mM AMP-PNP, 1.5 mM asparagine, and 2 mM MgCl2, for approximately 10 h, followed by a reservoir solution containing 25% 2-methyl-2,4-pentanediol for a few seconds, X-ray diffraction strucure determination and analysis at 1.45 A, and 1.98 A and 1.8 A resolution, respectively; Pyrococcus horikoshii [Iwasaki 2006]
- AsnRS with bound asparaginyladenylate, AsnAMP, X-ray diffraction structure anaylsis at 2.6 A resolution; Thermus thermophilus [Lopes 2010]
- identification of peptidyl regions that are surface-accessible and available for antibody binding; Brugia malayi [Kron 2008]
- molecular modeling of structure; Homo sapiens [Simon 2015]
- purified apo-AsnRS, AsnRS in complex with AsnAMS, and in complex with Mg2+, ATP, and l-Asp-beta-NOH, X-ray diffraction structure determination and analysis at 1.9-2.4 A resolution; Brugia malayi [Crepin 2011]
- purified dimeric enzyme with bound Mg2+ and a non-hydrolyzable analogue of asparaginyl adenylate, ASNAMS, X-ray diffraction structure determination and analysis at 1.9 A resolution, modeling; Brugia malayi [Sukuru 2006]
- recombinant enzyme, native or complexed withATP and asparaginyl-adenylate, 3 different crystal forms, X-ray diffraction structure determination at 2.6 A resolution and analysis; Thermus thermophilus [Berthet-Colominas 1998]
- sitting drop vapor diffusion method, using 100 mM Tris-HCl (pH 7.0), 0.2 M NaCl, and 32% (w/v) polyethylene glycol 3350; Pyrococcus abyssi [Blaise 2011]

Cloning:
- DNA sequence determination and analysis, functional expression in Escherichia coli; Homo sapiens [Beaulande 1998]
- DNA sequence determination and analysis, multicopy gene, present in 5 gene clusters, the most abundant of all aminoacyl-tRNA synthetases in Brugia malayi; Brugia malayi [Kron 2003]
- DNA sequence determination and phylogenetic analysis; Homo sapiens [Shiba 1998]
- expressed in Escherichia coli BL21(DE3) cells; Brugia malayi [D 2016]
- expressed in Escherichia coli M15 cells; Fasciola gigantica [Vijayakumar 2018]
- expressed in Escherichia coli Top10 cells; Plasmodium falciparum [Filisetti 2013]
- expression in Escherichia coli; Brugia malayi, Homo sapiens [Ramirez 2006]
- NARS, transient transfection of MC3T3-E1 cells and primary mouse calvarial cells; Mus musculus [Park 2009]
- overexpression as a fusion protein with maltose binding protein; Brugia malayi [Kron 1995]
- overexpression of wild-type and mutant enzymes in Escherichia coli strain BL21(DE3); Pyrococcus horikoshii [Iwasaki 2006]
- overproduced in Escherichia coli; Thermus thermophilus [Seignovert 1996]

Purification:
- as a fusion protein with maltose binding protein; Brugia malayi [Kron 1995]
- immobilized metal-affinity chromatography; Brugia malayi [D 2016]
- Ni-NTA column chromatography; Staphylococcus aureus, Fasciola gigantica [Mladenova 2014, Vijayakumar 2018]
- Ni-NTA resin column chromatography; Plasmodium falciparum [Filisetti 2013]
- partial; Oryctolagus cuniculus [Davies 1975]
- recombinant wild-type and mutant enzymes from Escherichia coli strain BL21(DE3) by anion exchange and hydroxyapatite chromatography; Pyrococcus horikoshii [Iwasaki 2006]

Renaturation:
- concentrations of urea above 4 M inactivate during incubation at 37°C for 5 min. 70% of the activity is recovered by dialysis; Vigna radiata var. radiata [Lea 1973]

Application:
- drug development (Brugia malayi asparaginyl-tRNA synthetase, a target for anti-parasitic drug design); Brugia malayi [Sukuru 2006]
- medicine (filariasis caused by the nematode, Brugia malayi, is an important worldwide tropical disease in which parasites disappear from the bloodstream during daylight hours, thus hampering standard microscopic diagnostic methods); Brugia malayi [Kron 2008]
- medicine (homozygous missense mutation c.822G>C affects the 3 splice site of exon 7, leading to skipping of the whole exon 7 and a part of exon 8 in the NARS2 mRNA. Upon expression in fibroblasts a specific decrease in the amount of charged mt-tRNAAsn is found. Mutation was found in in two siblings born to consanguineous parents, one presenting with mild intellectual disability and epilepsy in childhood, whereas the other had severe myopathy); Homo sapiens [Vanlander 2015]

Names used:
- the enzyme belongs to the aminoacyl-tRNA synthetase family, AARS; Mus musculus [Park 2009]
- the enzyme belongs to the class-II aminoacyl-tRNA synthetase family; Pyrococcus horikoshii [Iwasaki 2006]
- AS-AR; Pyrococcus abyssi [Blaise 2011]
- AsnRS; Thermus thermophilus, Brugia malayi, Homo sapiens, Pyrococcus horikoshii, Plasmodium falciparum, Staphylococcus aureus [Berthet-Colominas 1998, Kron 2003, Shiba 1998, Beaulande 1998, Sukuru 2006, Ramirez 2006, Iwasaki 2006, Kron 2008, Lopes 2010, Crepin 2011, Yu 2011, Polydorides 2011, Filisetti 2013, Kron 2012, Mladenova 2014, D 2016]
- Asparagine synthetase A; Pyrococcus abyssi [Blaise 2011]
- Asparagine translase; Thermus thermophilus, Brugia malayi, Homo sapiens [Berthet-Colominas 1998, Kron 2003, Shiba 1998, Beaulande 1998]
- asparagine tRNA synthetase; Brugia malayi [Yu 2011]
- Asparagine--tRNA ligase; Thermus thermophilus, Brugia malayi, Homo sapiens [Berthet-Colominas 1998, Kron 2003, Shiba 1998, Beaulande 1998]
- Asparaginyl transfer ribonucleic acid synthetase; Thermus thermophilus, Brugia malayi, Homo sapiens [Berthet-Colominas 1998, Kron 2003, Shiba 1998, Beaulande 1998]
- Asparaginyl transfer RNA synthetase; Thermus thermophilus, Brugia malayi, Homo sapiens [Berthet-Colominas 1998, Kron 2003, Shiba 1998, Beaulande 1998]
- asparaginyl tRNA synthetase; Fasciola gigantica [Vijayakumar 2018]
- Asparaginyl-transfer ribonucleate synthetase; Thermus thermophilus, Brugia malayi, Homo sapiens [Berthet-Colominas 1998, Kron 2003, Shiba 1998, Beaulande 1998]
- asparaginyl-transfer RNA synthetase; Brugia malayi, Homo sapiens [Ramirez 2006]
- Asparaginyl-tRNA synthetase; Thermus thermophilus, Brugia malayi, Homo sapiens, Pyrococcus horikoshii, Mus musculus, Plasmodium falciparum, Staphylococcus aureus [Berthet-Colominas 1998, Kron 2003, Shiba 1998, Beaulande 1998, Sukuru 2006, Ramirez 2006, Iwasaki 2006, Kron 2008, Park 2009, Lopes 2010, Crepin 2011, Yu 2011, Polydorides 2011, Filisetti 2013, Kron 2012, Mladenova 2014, Vanlander 2015, Rateb 2015, Simon 2015, D 2016]
- Asparagyl-transfer RNA synthetase; Thermus thermophilus, Brugia malayi, Homo sapiens [Berthet-Colominas 1998, Kron 2003, Shiba 1998, Beaulande 1998]
- class IIb asparaginyl-tRNA synthetase; Brugia malayi [Crepin 2011]
- NARS; Mus musculus [Park 2009]
- NARS2; Homo sapiens [Vanlander 2015, Simon 2015]
- NRS; Fasciola gigantica [Vijayakumar 2018]
- Potentially protective 63 kDa antigen; Thermus thermophilus, Brugia malayi, Homo sapiens [Berthet-Colominas 1998, Kron 2003, Shiba 1998, Beaulande 1998]
- PYRAB02460 (locus name); Pyrococcus abyssi [Blaise 2011]
- Synthetase, asparaginyl-transfer ribonucleate; Thermus thermophilus, Brugia malayi, Homo sapiens [Berthet-Colominas 1998, Kron 2003, Shiba 1998, Beaulande 1998]

References:
[Samuelsson 1978] Samuelsson, T.; Lundvik, L. Purification and some properties of asparagine, lysine, serine, and valine:tRNA ligases from Bacillus stearothermophilus (1978), J. Biol. Chem., 253, 7033-7039.
[Walker 1983] Walker, E.J.; Treacy, G.B.; Jeffrey, P.D. Molecular weights of mitochondrial and cytoplasmic aminoacyl-tRNA synthetases of beef liver and their complexes (1983), Biochemistry, 22, 1934-1941.
[Lea 1973] Lea, P.J.; Fowden, L. Amino acid substrate specificity of asparaginyl-, aspartyl- and glutaminyl-tRNA synthetase isolated from higher plants (1973), Phytochemistry, 12, 1903-1916.
[Seignovert 1996] Seignovert, L.; Härtlein, M.; Leberman, R. Asparaginyl-tRNA synthetase from Thermus thermophilus HB8. Sequence of the gene and crystallization of the enzyme expressed in Escherichia coli (1996), Eur. J. Biochem., 239, 501-508.
[Kron 1995] Kron, M.; Marquard, K.; Härtlein, M.; Price, S.; Leberman, R. An immunodominant antigen of Brugia malayi is an asparaginyl-tRNA synthetase (1995), FEBS Lett., 374, 122-124.
[Madern 1992] Madern, D.; Anselme, J.; Härtlein, M. Asparaginyl-tRNA synthetase from the Escherichia coli temperature-sensitive strain HO202. A proline replacement in motif 2 is responsible for a large increase in Km for asparagine and ATP (1992), FEBS Lett., 299, 85-89.
[Anselme 1991] Anselme, J.; Härtlein, M. Tyr-426 of the Escherichia coli asparaginyl-tRNA synthetase, an amino acid in a C-terminal conserved motif, is involved in ATP binding (1991), FEBS Lett., 280, 163-166.
[Davies 1975] Davies, M.R.; Marshall, R.D. Enhancement of the activity of asparaginyl-tRNA synthetase by an activator from rabbit liver (1975), Biochim. Biophys. Acta, 390, 94-104.
[Yamamoto 1977] Yamamoto, M.; Nomura, M.; Ohsawa, H.; Maruo, B. Identification of a temperature-sensitive asparaginyl-transfer ribonucleic acid synthetase mutant of Escherichia coli (1977), J. Bacteriol., 132, 127-131.
[Andrulis 1978] Andrulis, I.L.; Chiang, C.S.; Arfin, S.M.; Miner, T.A.; Hatfield, G.W. Biochemical characterization of a mutant asparaginyl-tRNA synthetase from Chinese hamster ovary cells (1978), J. Biol. Chem., 253, 58-62.
[Berthet-Colominas 1998] Berthet-Colominas, C.; Seignovert, L.; Hartlein, M.; Grotli, M.; Cusack, S.; Leberman, R. The crystal structure of asparaginyl-tRNA synthetase from Thermus thermophilus and its complexes with ATP and asparaginyl-adenylate: the mechanism of discrimination between asparagine and aspartic acid (1998), EMBO J., 17, 2947-2960.
[Kron 2003] Kron, M.; Petridis, M.; Milev, Y.; Leykam, J.; Hartlein, M. Expression, localization and alternative function of cytoplasmic asparaginyl-tRNA synthetase in Brugia malayi (2003), Mol. Biochem. Parasitol., 129, 33-39.
[Shiba 1998] Shiba, K.; Motegi, H.; Yoshida, M.; Noda, T. Human asparaginyl-tRNA synthetase: molecular cloning and the inference of the evolutionary history of Asx-tRNA synthetase family (1998), Nucleic Acids Res., 26, 5045-5051.
[Beaulande 1998] Beaulande, M.; Tarbouriech, N.; Hartlein, M. Human cytosolic asparaginyl-tRNA synthetase: cDNA sequence, functional expression in Escherichia coli and characterization as human autoantigen (1998), Nucleic Acids Res., 26, 521-524.
[Sukuru 2006] Sukuru, S.C.; Crepin, T.; Milev, Y.; Marsh, L.C.; Hill, J.B.; Anderson, R.J.; Morris, J.C.; Rohatgi, A.; O'Mahony, G.; Groetli, M.; Danel, F.; Page, M.G.; Haertlein, M.; Cusack, S.; Kron, M.A.; Kuhn, L.A. Discovering new classes of Brugia malayi asparaginyl-tRNA synthetase inhibitors and relating specificity to conformational change (2006), J. Comput. Aided Mol. Des., 20, 159-178.
[Ramirez 2006] Ramirez, B.L.; Howard, O.M.; Dong, H.F.; Edamatsu, T.; Gao, P.; Hartlein, M.; Kron, M. Brugia malayi asparaginyl-transfer RNA synthetase induces chemotaxis of human leukocytes and activates G-protein-coupled receptors CXCR1 and CXCR2 (2006), J. Infect. Dis., 193, 1164-1171.
[Iwasaki 2006] Iwasaki, W.; Sekine, S.; Kuroishi, C.; Kuramitsu, S.; Shirouzu, M.; Yokoyama, S. Structural basis of the water-assisted asparagine recognition by asparaginyl-tRNA synthetase (2006), J. Mol. Biol., 360, 329-342.
[Kron 2008] Kron, M.A.; Cichanowicz, S.; Hendrick, A.; Liu, A.; Leykam, J.; Kuhn, L.A. Using structural analysis to generate parasite-selective monoclonal antibodies (2008), Protein Sci., 17, 983-989.
[Park 2009] Park, S.J.; Kim, S.H.; Choi, H.S.; Rhee, Y.; Lim, S.K. Fibroblast growth factor 2-induced cytoplasmic asparaginyl-tRNA synthetase promotes survival of osteoblasts by regulating anti-apoptotic PI3K/Akt signaling (2009), Bone, 45, 994-1003.
[Lopes 2010] Lopes, A.; Schmidt Am Busch, M.; Simonson, T. Computational design of protein-ligand binding: modifying the specificity of asparaginyl-tRNA synthetase (2010), J. Comput. Chem., 31, 1273-1286.
[Crepin 2011] Crepin, T.; Peterson, F.; Haertlein, M.; Jensen, D.; Wang, C.; Cusack, S.; Kron, M. A hybrid structural model of the complete Brugia malayi cytoplasmic asparaginyl-tRNA synthetase (2011), J. Mol. Biol., 405, 1056-1069.
[Yu 2011] Yu, Z.; Vodanovic-Jankovic, S.; Ledeboer, N.; Huang, S.X.; Rajski, S.R.; Kron, M.; Shen, B. Tirandamycins from Streptomyces sp. 17944 inhibiting the parasite Brugia malayi asparagine tRNA synthetase (2011), Org. Lett., 13, 2034-2037.
[Polydorides 2011] Polydorides, S.; Amara, N.; Aubard, C.; Plateau, P.; Simonson, T.; Archontis, G. Computational protein design with a generalized born solvent model: application to asparaginyl-tRNA synthetase (2011), Proteins, 79, 3448-3468.
[Filisetti 2013] Filisetti, D.; Theobald-Dietrich, A.; Mahmoudi, N.; Rudinger-Thirion, J.; Candolfi, E.; Frugier, M. Aminoacylation of Plasmodium falciparum tRNAAsn and insights in the synthesis of asparagine repeats (2013), J. Biol. Chem., 288, 36361-36371.
[Blaise 2011] Blaise, M.; Frechin, M.; Olieric, V.; Charron, C.; Sauter, C.; Lorber, B.; Roy, H.; Kern, D. Crystal structure of the archaeal asparagine synthetase: interrelation with aspartyl-tRNA and asparaginyl-tRNA synthetases (2011), J. Mol. Biol., 412, 437-452.
[Kron 2012] Kron, M.A.; Wang, C.; Vodanovic-Jankovic, S.; Howard, O.M.; Kuhn, L.A. Interleukin-8-like activity in a filarial asparaginyl-tRNA synthetase (2012), Mol. Biochem. Parasitol., 185, 66-69.
[Mladenova 2014] Mladenova, S.R.; Stein, K.R.; Bartlett, L.; Sheppard, K. Relaxed tRNA specificity of the Staphylococcus aureus aspartyl-tRNA synthetase enables RNA-dependent asparagine biosynthesis (2014), FEBS Lett., 588, 1808-1812 .
[Vanlander 2015] Vanlander, A.V.; Menten, B.; Smet, J.; De Meirleir, L.; Sante, T.; De Paepe, B.; Seneca, S.; Pearce, S.F.; Powell, C.A.; Vergult, S.; Michotte, A.; De Latter, E.; Vantomme, L.; Minczuk, M.; Van Coster, R. Two siblings with homozygous pathogenic splice-site variant in mitochondrial asparaginyl-tRNA synthetase (NARS2) (2015), Hum. Mutat., 36, 222-231 .
[Rateb 2015] Rateb, M.; Yang, D.; Vodanovic-Jankovic, S.; Yu, Z.; Kron, M.; Shen, B. Adipostatins A-D from Streptomyces sp. 4875 inhibiting Brugia malayi asparaginyl-tRNA synthetase and killing adult Brugia malayi parasites (2015), J. Antibiot., 68, 540-542 .
[Simon 2015] Simon, M.; Richard, E.M.; Wang, X.; Shahzad, M.; Huang, V.H.; Qaiser, T.A.; Potluri, P.; Mahl, S.E.; Davila, A.; Nazli, S.; Hancock, S.; Yu, M.; Gargus, J.; Chang, R.; Al-Sheqaih, N.; Newman, W.G.; Abdenur, J.; Starr, A.; Hegde, R.; Dorn, T.; Busch, A.; Park, E.; Wu, J.; Schwenzer, H.; Flierl, A.; Florentz, C. Mutations of human NARS2, encoding the mitochondrial asparaginyl-tRNA synthetase, cause nonsyndromic deafness and Leigh syndrome (2015), PLoS Genet., 11, e1005097 .
[D 2016] D, J.J.; Dhanraj, M.; Solaiappan, S.; Sivanesan, S.; Kron, M.; Dhanasekaran, A. Brugia malayi asparaginyl-tRNA synthetase stimulates endothelial cell proliferation, vasodilation and angiogenesis (2016), PLoS ONE, 11, e0146132 .
[Vijayakumar 2018] Vijayakumar, R.; Tripathi, T. Soluble expression and purification of a full-length asparaginyl tRNA synthetase from Fasciola gigantica (2018), Protein Expr. Purif., 143, 9-13 .